Adenosine Triphosphate
Columbidae, Comparative Toxicogenomics Database, MeSH D000255

Interactions in context:
- NT5C1A protein results in decreased abundance of Adenosine Triphosphate (PMID 12750059)
